TAS2R43 (Homo sapiens): relations recorded in Comparative Toxicogenomics Database

TAS2R43 is affected by copper(II) sulfate [PMID 19549813]; disodium selenite [PMID 18175754]; ethanol [PMID 23378141]; folic acid [PMID 21867686, 23378141]; pentanal [PMID 26079696]; probenecid [PMID 21629661]; silicon dioxide [PMID 25895662]; valproic acid [PMID 29154799].